bisphenol B
Gallus gallus, Comparative Toxicogenomics Database, MeSH C492482

Bisphenol B results in decreased expression of mRNA:
- CYP1A4, CYP7B1, IGF1, THRSP (PMID 33683738)

Bisphenol B results in increased expression of mRNA:
- APOV1, FGF19, VTG2 (PMID 33683738)

Effects on cell and tissue processes:
- bisphenol B results in increased positive regulation of cell death, in Liver, Hepatocytes (PMID 33683738)
